vRNP Assembly
Signed pathway graph from Reactome. Organism: Homo sapiens.
Genes (2): HSP90AA1, IPO5

Viral Polymerase is a complex of UniProt:O00410 IPO5, HSP90AA1, UniProt:P03428 PB2, UniProt:P03433 PA, UniProt:P03431 PB1
vRNP is a complex of UniProt:P03466 NP, vRNA (genomic)